Text mining of the figure suggests these Homo sapiens genes: SMC3

Caption: Heterotropic cooperativity in eIF4E and the translational initiation cycle. A recent study has suggested testable models that can explain how p20 regulation (A) and cyclical eIF4F function (B) might be achieved (). Binding of eIF4G to eIF4E induces a high-affinity cap-binding state in eIF4E (A). This promotes 40S-mRNA interactions and ultimately translational initiation. p20 can bind to part of the eIF4G-binding site on eIF4E (Fig. ), potentially generating a dead-end complex unable to participate in the eIF4G-mediated initiation pathway. Since p20 binds with a lower affinity to eIF4E, it does not block translation but, rather, exerts fine regulation via competition with eIF4G for a shared site on eIF4E. Measurements of the relative binding affinities between these proteins () have provided the basis for understanding how a cyclical cap-eIF4E-binding pathway might function (B). The binding of eIF4G mediates both enhanced cap binding and association of the 40S ribosomal subunit. The relatively high affinity of eIF4G binding to eIF4E ensures that the latter binds to the 5′ cap almost exclusively as part of the eIF4F complex. Subsequently, and perhaps during scanning or as a result of 60S junction, a rearrangement of the preinitiation complex induces dissociation of eIF4E from eIF4G, which results in the loss of the high-affinity cap-binding state in eIF4E. As a result, eIF4E can be released relatively easily from the mRNA, thus becoming free to rebind eIF4G and thus restart another cycle. Reproduced from reference with permission of the publisher.
Paper: Posttranscriptional Control of Gene Expression in Yeast. John E. G. McCarthy. Microbiol Mol Biol Rev. 1998 Dec;62(4):1492-1553. PMC98953, F8
Pathway figure: Heterotropic cooperativity in eIF4E and the translational initiation cycle
